Jerby2010_Liver_Metabolism (BioModels MODEL1009150002): Butanoate Metabolism
Organism: an unnamed organism
2 reactions and 10 genes.

- (R)-3-Hydroxybutanoate + Nicotinamide adenine dinucleotide ⇌ Acetoacetate + H+ + Nicotinamide adenine dinucleotide - reduced in the mitochondrion. (R)-3-Hydroxybutanoate:NAD+ oxidoreductase (EC 1.1.1.30), encoded by (622.2) or (622.3) or (622.1).
- Butanoyl-CoA + Flavin adenine dinucleotide oxidized → Crotonoyl-CoA + Flavin adenine dinucleotide reduced in the mitochondrion. acyl-CoA dehydrogenase (butanoyl-CoA), mitochondrial (EC 1.3.3.6, 1.3.8.1, 1.3.8.7), encoded by (84129.1) or (28976.1) or (27034.1) or (36.1) or (35.1) or (34.1) or (80724.1).

Genes: 622.2, 622.3, 622.1, 84129.1, 28976.1, 27034.1, 36.1, 35.1, 34.1, 80724.1